Fructose and mannose metabolism (KEGG pathway; reactions matched in BKMS-react)

- L-fucose isomerase (EC 5.3.1.25) [Escherichia coli K-12 fucI]; D-arabinose isomerase (EC 5.3.1.3) [Escherichia coli K-12 fucI]; L-arabinose isomerase (EC 5.3.1.4) [Escherichia coli K-12 araA; Bacillus subtilis subsp. subtilis str. 168 araA]: L-fucopyranose = L-fuculose
   note: natural substrates
   ids: KEGG R03163; MetaCyc FUCISOM-RXN; SABIO-RK 2993; BRENDA BR232
- phosphoglucosamine mutase (EC 5.4.2.10) [Escherichia coli K-12 glmM; Bacillus subtilis subsp. subtilis str. 168 glmM]; phosphoglucomutase (alpha-D-glucose-1,6-bisphosphate-dependent) (EC 5.4.2.2) [Homo sapiens PGM1, PGM2; Mus musculus Pgm1, Pgm2; Saccharomyces cerevisiae S288C PGM1, PGM2; Escherichia coli K-12 pgm; Arabidopsis thaliana At1g23190, At1g70730, PGMP; Bacillus subtilis subsp. subtilis str. 168 pgcA]; phosphomannomutase (EC 5.4.2.8) [Homo sapiens PMM1, PMM2; Mus musculus Pmm1, Pmm2; Saccharomyces cerevisiae S288C SEC53; Escherichia coli K-12 manB; Arabidopsis thaliana PMM]: alpha-D-mannose 1-phosphate = D-mannose 6-phosphate
   note: intermediate (see [CPD:C03693]); natural substrates
   ids: KEGG R01818; MetaCyc PHOSMANMUT-RXN; SABIO-RK 69; BRENDA BR24,BS1189
- mannose-1-phosphate guanylyltransferase (EC 2.7.7.13) [Homo sapiens GMPPB; Mus musculus Gmppb; Saccharomyces cerevisiae S288C PSA1; Escherichia coli K-12 manC; Arabidopsis thaliana CYT1, At3g55590, At4g30570]; glucose-1-phosphate thymidylyltransferase (EC 2.7.7.24) [Escherichia coli K-12 rfbA, rffH; Bacillus subtilis subsp. subtilis str. 168 rmlA]; nucleoside-triphosphate-aldose-1-phosphate nucleotidyltransferase (EC 2.7.7.28); fucose-1-phosphate guanylyltransferase (EC 2.7.7.30) [Homo sapiens FPGT; Mus musculus Fpgt; Arabidopsis thaliana FKGP]; glucose-1-phosphate guanylyltransferase (EC 2.7.7.34); D-glycero-alpha-D-manno-heptose 1-phosphate guanylyltransferase (EC 2.7.7.71): GTP + alpha-D-mannose 1-phosphate = diphosphate + GDP-mannose
   note: natural substrates
   ids: KEGG R00885; MetaCyc 2.7.7.13-RXN; SABIO-RK 15252,587,8539; BRENDA BR47862,BS358533
- mannose-1-phosphate guanylyltransferase (GDP) (EC 2.7.7.22); aldose-1-phosphate nucleotidyltransferase (EC 2.7.7.37); GDP-L-galactose/GDP-D-glucose: hexose 1-phosphate guanylyltransferase (EC 2.7.7.69) [Arabidopsis thaliana VTC2, VTC5]: GDP + alpha-D-mannose 1-phosphate = phosphate + GDP-mannose
   note: natural substrates
   ids: KEGG R00883; MetaCyc MANNPGUANYLTRANGDP-RXN; SABIO-RK 9123; BRENDA BR47869,BS358463
- pyridoxal 4-dehydrogenase (EC 1.1.1.107); D-arabinose 1-dehydrogenase (NAD+) (EC 1.1.1.116) [Saccharomyces cerevisiae S288C ARA2]; D-threo-aldose 1-dehydrogenase (EC 1.1.1.122) [Homo sapiens HSD17B14; Mus musculus Hsd17b14]: a D-threo-aldose + NAD+ = a D-threo-aldono-1,5-lactone + NADH + H+
   note: natural substrates
   ids: KEGG R07148,R08926; MetaCyc D-THREO-ALDOSE-1-DEHYDROGENASE-RXN; SABIO-RK 7995; BRENDA BR29188
- GDP-mannose 6-dehydrogenase (EC 1.1.1.132): GDP-D-mannose + 2 NAD+ + H2O = GDP-D-mannuronate + 2 NADH + 2 H+
   note: natural substrates
   ids: KEGG R00880; MetaCyc GDP-MANNOSE-6-DEHYDROGENASE-RXN; BRENDA BR29199
- GDP-6-deoxy-D-talose 4-dehydrogenase (EC 1.1.1.135); GDP-4-dehydro-D-rhamnose reductase (EC 1.1.1.187): GDP-6-deoxy-alpha-D-talose + NADP+ = GDP-4-dehydro-alpha-D-rhamnose + NADPH + H+
   note: NAD+ (see R03396); natural substrates
   ids: KEGG R03398; MetaCyc GDP-6-DEOXY-D-TALOSE-4-DEHYDROGENASE-RXN; BRENDA BR29201
- GDP-6-deoxy-D-talose 4-dehydrogenase (EC 1.1.1.135); GDP-4-dehydro-D-rhamnose reductase (EC 1.1.1.187): GDP-6-deoxy-alpha-D-talose + NAD+ = GDP-4-dehydro-alpha-D-rhamnose + NADH + H+
   note: NADP+ (see R03398); natural substrates
   ids: KEGG R03396; MetaCyc GDP-6-DEOXY-D-TALOSE-4-DEHYDROGENASE-RXN_WOP; BRENDA BR29201_WOP
- L-fuconate dehydratase (EC 4.2.1.68) [Homo sapiens ENOSF1]: L-fuconate = 2-dehydro-3-deoxy-L-fuconate + H2O
   note: natural substrates
   ids: KEGG R03688; MetaCyc L-FUCONATE-HYDRATASE-RXN; SABIO-RK 3452; BRENDA BR3403
- GDP-4-dehydro-D-rhamnose reductase (EC 1.1.1.187); GDP-4-dehydro-6-deoxy-D-mannose reductase (EC 1.1.1.281): GDP-alpha-D-rhamnose + NADP+ = GDP-4-dehydro-alpha-D-rhamnose + NADPH + H+
   note: NAD+ (see R03397); natural substrates
   ids: KEGG R03399; MetaCyc GDP-4-DEHYDRO-D-RHAMNOSE-REDUCTASE-RXN; BRENDA BR36695,BS363705
- GDP-4-dehydro-D-rhamnose reductase (EC 1.1.1.187); GDP-4-dehydro-6-deoxy-D-mannose reductase (EC 1.1.1.281): GDP-alpha-D-rhamnose + NAD+ = GDP-4-dehydro-alpha-D-rhamnose + NADH + H+
   note: NADP+ (see R03399); natural substrates
   ids: KEGG R03397; MetaCyc GDP-4-DEHYDRO-D-RHAMNOSE-REDUCTASE-RXN_WOP; BRENDA BR36695_WOP,BS363706
- GDP-L-fucose synthase (EC 1.1.1.271) [Homo sapiens GFUS; Mus musculus Gfus; Escherichia coli K-12 fcl; Arabidopsis thaliana GER1, GER2]: GDP-beta-L-fucose + NADP+ = GDP-4-dehydro-alpha-D-rhamnose + NADPH + H+
   note: two-step reaction (see R07059 + R07060), bifunctional enzyme; natural substrates
   ids: KEGG R05692; MetaCyc 1.1.1.271-RXN; SABIO-RK 9227; BRENDA BR36716
- mannosyl-3-phosphoglycerate synthase (EC 2.4.1.217): GDP-mannose + 3-phospho-D-glycerate = GDP + 2-(alpha-D-mannosyl)-3-phosphoglycerate
   note: natural substrates
   ids: KEGG R05768; MetaCyc 2.4.1.217-RXN; SABIO-RK 5361; BRENDA BR36938
- mannosyl-3-phosphoglycerate phosphatase (EC 3.1.3.70) [Escherichia coli K-12 yedP]; glucosyl-3-phosphoglycerate phosphatase (EC 3.1.3.85): 2-O-(alpha-D-mannosyl)-3-phosphoglycerate + H2O = 2-O-(alpha-D-mannosyl)-D-glycerate + phosphate
   note: natural substrates
   ids: KEGG R05790; MetaCyc 3.1.3.70-RXN; SABIO-RK 5381; BRENDA BR36950
- GDP-mannose 4,6-dehydratase (EC 4.2.1.47) [Homo sapiens GMDS; Mus musculus Gmds; Escherichia coli K-12 gmd; Arabidopsis thaliana GMD1, MUR1]: GDP-alpha-D-mannose = GDP-4-dehydro-alpha-D-rhamnose + H2O
   note: natural substrates
   ids: KEGG R00888; MetaCyc GDPMANDEHYDRA-RXN; SABIO-RK 588; BRENDA BR426
- 6-phosphofructo-2-kinase (EC 2.7.1.105) [Homo sapiens PFKFB1, PFKFB2, PFKFB3, PFKFB4; Mus musculus Pfkfb1, Pfkfb2, Pfkfb4; Saccharomyces cerevisiae S288C PFK26, PFK27, YLR345W; Arabidopsis thaliana FKFBP]; 6-phosphofructokinase (EC 2.7.1.11) [Homo sapiens PFKL, PFKM, PFKP; Mus musculus Pfkl, Pfkm, Pfkp; Saccharomyces cerevisiae S288C PFK1, PFK2; Escherichia coli K-12 pfkA, pfkB; Arabidopsis thaliana PFK1, PFK2, PFK3, PFK4, PFK5, PFK6, PFK7; Bacillus subtilis subsp. subtilis str. 168 pfkA]; tagatose-6-phosphate kinase (EC 2.7.1.144); ADP-specific phosphofructokinase (EC 2.7.1.146): ATP + beta-D-fructofuranose 6-phosphate = ADP + beta-D-fructofuranose 1,6-bisphosphate
   note: natural substrates
   ids: KEGG R00756,R04779; MetaCyc 6PFRUCTPHOS-RXN; SABIO-RK 1113,12923,2; BRENDA BR47724,BS357047
- fucokinase (EC 2.7.1.52) [Homo sapiens FCSK; Mus musculus Fcsk; Arabidopsis thaliana FKGP]: ATP + L-fucose = ADP + beta-L-fucose 1-phosphate
   note: natural substrates
   ids: KEGG R03161; MetaCyc FUCOKINASE-RXN; SABIO-RK 13169; BRENDA BR47786
- L-rhamnono-1,4-lactonase (EC 3.1.1.65): L-rhamnono-1,4-lactone + H2O = L-rhamnonate
   note: natural substrates
   ids: KEGG R03772; MetaCyc L-RHAMNONO-14-LACTONASE-RXN; BRENDA BR47927
- xylose isomerase (EC 5.3.1.5) [Escherichia coli K-12 xylA; Arabidopsis thaliana XYLA; Bacillus subtilis subsp. subtilis str. 168 xylA]; glucose-6-phosphate isomerase (EC 5.3.1.9) [Homo sapiens GPI; Mus musculus Gpi; Saccharomyces cerevisiae S288C PGI1; Escherichia coli K-12 pgi; Arabidopsis thaliana PGI1, PGIC; Bacillus subtilis subsp. subtilis str. 168 pgi]: D-Glucose = D-Fructose
   note: natural substrates
   ids: KEGG R00307,R00878; MetaCyc GLUCISOM-RXN; SABIO-RK 1207,800; BRENDA BS1055,BS416551
- L-xylulose reductase (EC 1.1.1.10) [Homo sapiens DCXR; Mus musculus Dcxr]; mannitol 2-dehydrogenase (NADP+) (EC 1.1.1.138); glucuronate reductase (EC 1.1.1.19) [Homo sapiens AKR1A1; Mus musculus Akr1a1]; alcohol dehydrogenase (NADP+) (EC 1.1.1.2) [Homo sapiens AKR1A1, AKR7A3; Mus musculus Akr1a1; Saccharomyces cerevisiae S288C ADH6, ADH7, YPR1; Escherichia coli K-12 ahr, dkgA, dkgB, gpr, yahK, yeaE, yqhD]; aldose reductase (EC 1.1.1.21) [Homo sapiens AKR1B1; Mus musculus Akr1b7, Akr1b8, Akr1b1; Saccharomyces cerevisiae S288C GRE3]; D-xylose reductase [NAD(P)H] (EC 1.1.1.307); D-xylose reductase (NADPH) (EC 1.1.1.431) [Saccharomyces cerevisiae S288C GRE3]; glycerol dehydrogenase (NADP+) (EC 1.1.1.72): D-glucose + NADPH = sorbitol + NADP+
   note: natural substrates
   ids: KEGG R01787; SABIO-RK 1878,6777,7816; BRENDA BS187757,BS404833,BS458607
- L-rhamnose isomerase (EC 5.3.1.14) [Escherichia coli K-12 rhaA; Bacillus subtilis subsp. subtilis str. 168 rhaA]; ribose isomerase (EC 5.3.1.20): L-rhamnopyranose = L-rhamnulose
   note: natural substrates
   ids: KEGG R02437; MetaCyc RHAMNISOM-RXN; SABIO-RK 2372; BRENDA BR223
- mannitol dehydrogenase (cytochrome) (EC 1.1.2.2): D-mannitol + 2 ferricytochrome c = D-fructose + 2 ferrocytochrome c + 2 H+
   note: natural substrates, protein
   ids: KEGG R00865; BRENDA BR36725
- allose kinase (EC 2.7.1.55) [Escherichia coli K-12 alsK]: ATP + D-allose = ADP + D-allose 6-phosphate
   note: natural substrates
   ids: KEGG R03576; BRENDA BR47422
- L-iditol 2-dehydrogenase (EC 1.1.1.14) [Homo sapiens SORD; Mus musculus Sord; Bacillus subtilis subsp. subtilis str. 168 gutB]; sorbose reductase (EC 1.1.1.289); D-sorbitol dehydrogenase (NADP+) (EC 1.1.1.B60); D-sorbitol dehydrogenase (acceptor) (EC 1.1.99.21): D-glucitol + NADP+ = L-sorbose + NADPH + H+
   note: natural substrates
   ids: KEGG R07346; BRENDA BR48651,BR52017
- ADP-ribose diphosphatase (EC 3.6.1.13) [Homo sapiens NUDT14, NUDT5, NUDT9; Mus musculus Nudt14, Nudt5, Nudt9; Saccharomyces cerevisiae S288C YSA1; Escherichia coli K-12 nudF; Arabidopsis thaliana At4g24730, NUDT10, NUDT14, NUDT23, NUDT2, NUDT4, NUDT6, NUDT7; Bacillus subtilis subsp. subtilis str. 168 nudF]; ADP-sugar diphosphatase (EC 3.6.1.21) [Arabidopsis thaliana NUDT14]: ADP-mannose + H2O = AMP + D-mannose 1-phosphate
   note: natural substrates
   ids: KEGG R02677; BRENDA BS141205,BS372273
- L-arabinitol 4-dehydrogenase (EC 1.1.1.12); L-iditol 2-dehydrogenase (EC 1.1.1.14) [Homo sapiens SORD; Mus musculus Sord; Bacillus subtilis subsp. subtilis str. 168 gutB]; D-iditol 2-dehydrogenase (EC 1.1.1.15); galactitol 2-dehydrogenase (EC 1.1.1.16); aldose reductase (EC 1.1.1.21) [Homo sapiens AKR1B1; Mus musculus Akr1b7, Akr1b8, Akr1b1; Saccharomyces cerevisiae S288C GRE3]; D-xylulose reductase (EC 1.1.1.9) [Homo sapiens SORD; Mus musculus Sord; Saccharomyces cerevisiae S288C SOR1, SOR2, XYL2; Arabidopsis thaliana SDH; Bacillus subtilis subsp. subtilis str. 168 gutB]; D-sorbitol dehydrogenase (acceptor) (EC 1.1.99.21): D-sorbitol + NAD+ = D-fructose + NADH + H+
   note: natural substrates
   ids: KEGG R00875; SABIO-RK 1206,8396; BRENDA BS165118,BS187172
- D-sorbitol dehydrogenase (acceptor) (EC 1.1.99.21): D-Sorbitol + FAD <=> FADH2 + L-Sorbose
   note: natural substrates
   ids: KEGG R02925
- protein-Npi-phosphohistidine-D-sorbitol phosphotransferase (EC 2.7.1.198) [Escherichia coli K-12 srlE]: Protein N(pi)-phospho-L-histidine + D-Sorbitol <=> Protein histidine + Sorbitol 6-phosphate
   note: natural substrates
   ids: KEGG R05820
- fructan beta-fructosidase (EC 3.2.1.80) [Arabidopsis thaliana CWINV3, CWINV6; Bacillus subtilis subsp. subtilis str. 168 sacC]; fructan beta-(2,1)-fructosidase (EC 3.2.1.153): Fructan(n+1) + H2O <=> D-Fructose + Fructan(n)
   note: This enzyme catalyzes hydrolyses inulin and levan, and also sucrose.; natural substrates
   ids: KEGG R00879,R06208; MetaCyc 3.2.1.80-RXN
- no enzyme assigned: L-Rhamnose <=> L-Rhamnofuranose
   note: The pyranose and furanose ring forms of reducing sugars exist in equilibrium in aqueous solution, varying in proportion depending upon the monosaccharide.  The pyranose ring appears to be more stable than the furanose ring in aqueous solution (in |CITS: [MA98]| and reviewed in |CITS: [FRANKS87]|).  Some pyranase reactions can be enzyme-catalyzed (see |FRAME: CPLX0-7646|) |CITS: [15060078]|.; natural substrates
   ids: KEGG R02438; MetaCyc RXN-12149
- protein-Npi-phosphohistidine-D-mannose phosphotransferase (EC 2.7.1.191) [Escherichia coli K-12 manX; Bacillus subtilis subsp. subtilis str. 168 manR, manP]: Protein N(pi)-phospho-L-histidine + D-Mannose <=> Protein histidine + D-Mannose 6-phosphate
   note: natural substrates
   ids: KEGG R02630; SABIO-RK 378
- protein-Npi-phosphohistidine-L-sorbose phosphotransferase (EC 2.7.1.206): Protein N(pi)-phospho-L-histidine + L-Sorbose <=> Protein histidine + Sorbose 1-phosphate
   note: natural substrates
   ids: KEGG R04076; SABIO-RK 8829
- protein-Npi-phosphohistidine-D-fructose phosphotransferase (EC 2.7.1.202) [Escherichia coli K-12 fryB, frwB, frwD, fruA, frvB, fryA, ptsA; Bacillus subtilis subsp. subtilis str. 168 fruA, levE]: Protein N(pi)-phospho-L-histidine + D-Fructose <=> Protein histidine + D-Fructose 1-phosphate
   note: natural substrates
   ids: KEGG R03232; SABIO-RK 9121
- protein-Npi-phosphohistidine-D-mannitol phosphotransferase (EC 2.7.1.197) [Escherichia coli K-12 mtlA, cmtA; Bacillus subtilis subsp. subtilis str. 168 mtlR, mtlA]: Protein N(pi)-phospho-L-histidine + Mannitol <=> Protein histidine + D-Mannitol 1-phosphate
   note: natural substrates
   ids: KEGG R02704; SABIO-RK 9264
-  (EC 3.1.3): beta-D-Fructose 2-phosphate + H2O <=> D-Fructose + Orthophosphate
   note: natural substrates
   ids: KEGG R00872
-  (EC 2.4.1): GDP-mannose + Mannan(n) <=> GDP + Mannan(n+1)
   note: natural substrates
   ids: KEGG R00887
- mannan endo-1,4-beta-mannosidase (EC 3.2.1.78) [Arabidopsis thaliana MAN1, MAN2, MAN3, MAN4, MAN5, MAN6, MAN7, MANP; Bacillus subtilis subsp. subtilis str. 168 gmuG]; beta-mannosidase (EC 3.2.1.25) [Homo sapiens MANBA; Mus musculus Manba]: 1,4-beta-D-Mannan + (n-1) H2O <=> n D-Mannose
   note: multi-step reaction   endo-hydrolysis (ec 3.2.1.78, see R08612)   exo-hydrolysis (ec 3.2.1.25, see R08614); natural substrates, multi-step reaction
   ids: KEGG R01332
- L-fuculokinase (EC 2.7.1.51) [Escherichia coli K-12 fucK]: ATP + L-fuculose = ADP + L-fuculose 1-phosphate
   note: natural substrates
   ids: KEGG R03241; MetaCyc FUCULOKIN-RXN; BRENDA BR47425
- mannose-6-phosphate isomerase (EC 5.3.1.8) [Homo sapiens MPI; Mus musculus Mpi; Saccharomyces cerevisiae S288C PMI40; Escherichia coli K-12 manA; Arabidopsis thaliana PMI1, PMI2; Bacillus subtilis subsp. subtilis str. 168 manA, gmuF, yvyI]; glucose-6-phosphate isomerase (EC 5.3.1.9) [Homo sapiens GPI; Mus musculus Gpi; Saccharomyces cerevisiae S288C PGI1; Escherichia coli K-12 pgi; Arabidopsis thaliana PGI1, PGIC; Bacillus subtilis subsp. subtilis str. 168 pgi]: D-Mannose 6-phosphate = D-fructose 6-phosphate
   note: natural substrates
   ids: KEGG R00772,R01819; MetaCyc MANNPISOM-RXN; SABIO-RK 1124; BRENDA BR239
-  (EC 3.6.1); ADP-ribose diphosphatase (EC 3.6.1.13) [Homo sapiens NUDT14, NUDT5, NUDT9; Mus musculus Nudt14, Nudt5, Nudt9; Saccharomyces cerevisiae S288C YSA1; Escherichia coli K-12 nudF; Arabidopsis thaliana At4g24730, NUDT10, NUDT14, NUDT23, NUDT2, NUDT4, NUDT6, NUDT7; Bacillus subtilis subsp. subtilis str. 168 nudF]; ADP-sugar diphosphatase (EC 3.6.1.21) [Arabidopsis thaliana NUDT14]; nucleotide diphosphatase (EC 3.6.1.9) [Homo sapiens ASMTL, ENPP1, ENPP3, NUDT15; Mus musculus Enpp1, Enpp3, Nudt15; Saccharomyces cerevisiae S288C NPP1, NPP2, YOR111W; Escherichia coli K-12 yhdE, nudI; Bacillus subtilis subsp. subtilis str. 168 maf]: GDP-mannose + H2O = GMP + D-mannose 1-phosphate
   note: natural substrates
   ids: KEGG R00881; MetaCyc RXN0-5108; BRENDA BS141207,BS430207
-  (EC 2.4.1): GDP-mannose + 1,4-beta-D-Mannan <=> GDP + 1,4-beta-D-Mannan
   note: natural substrates
   ids: KEGG R00890
- mannuronan synthase (EC 2.4.1.33): GDP-D-mannuronate + (beta-D-Mannuronate)n <=> (beta-D-Mannuronate)n + GDP
   note: natural substrates, polymer
   ids: KEGG R08692
- fucose-1-phosphate guanylyltransferase (EC 2.7.7.30) [Homo sapiens FPGT; Mus musculus Fpgt; Arabidopsis thaliana FKGP]: GTP + beta-L-fucose 1-phosphate = diphosphate + GDP-L-fucose
   note: natural substrates
   ids: KEGG R01951; MetaCyc 2.7.7.30-RXN; SABIO-RK 2000; BRENDA BR48079
- L-rhamnonate dehydratase (EC 4.2.1.90) [Escherichia coli K-12 rhmD]: L-rhamnonate = 2-dehydro-3-deoxy-L-rhamnonate + H2O
   note: natural substrates
   ids: KEGG R03774; MetaCyc L-RHAMNONATE-DEHYDRATASE-RXN; BRENDA BR48339
- ketohexokinase (EC 2.7.1.3) [Homo sapiens KHK; Mus musculus Khk]; 6-phosphofructokinase (EC 2.7.1.11) [Homo sapiens PFKL, PFKM, PFKP; Mus musculus Pfkl, Pfkm, Pfkp; Saccharomyces cerevisiae S288C PFK1, PFK2; Escherichia coli K-12 pfkA, pfkB; Arabidopsis thaliana PFK1, PFK2, PFK3, PFK4, PFK5, PFK6, PFK7; Bacillus subtilis subsp. subtilis str. 168 pfkA]: ATP + D-fructose = ADP + D-fructose 1-phosphate
   note: natural substrates
   ids: KEGG R00866; MetaCyc KETOHEXOKINASE-RXN; SABIO-RK 576; BRENDA BR47769
- ribokinase (EC 2.7.1.15) [Homo sapiens RBKS; Mus musculus Rbks; Saccharomyces cerevisiae S288C RBK1; Escherichia coli K-12 rbsK; Arabidopsis thaliana RBSK; Bacillus subtilis subsp. subtilis str. 168 ccrZ, rbsK]; glucokinase (EC 2.7.1.2) [Saccharomyces cerevisiae S288C EMI2, GLK1; Escherichia coli K-12 glk; Bacillus subtilis subsp. subtilis str. 168 glcK]; fructokinase (EC 2.7.1.4) [Escherichia coli K-12 mak; Arabidopsis thaliana At2g31390, At1g06030, At1g06020, At3g59480, At4g10260, At1g66430, At5g51830, At1g50390; Bacillus subtilis subsp. subtilis str. 168 gmuE]; hexokinase (EC 2.7.1.1) [Homo sapiens HKDC1, HK1, HK2, HK3, GCK; Mus musculus Hkdc1, Hk1, Hk2, Hk3, Gck; Saccharomyces cerevisiae S288C HXK1, HXK2; Arabidopsis thaliana HXK1, HXK2, HXK3, At3g20040, At1g47840, At4g37840]: ATP + D-fructose = ADP + D-fructose 6-phosphate
   note: natural substrates
   ids: KEGG R00760,R00867,R03920; MetaCyc FRUCTOKINASE-RXN; SABIO-RK 1116,8091; BRENDA BR47777
- rhamnulokinase (EC 2.7.1.5) [Escherichia coli K-12 rhaB; Bacillus subtilis subsp. subtilis str. 168 rhaB]: ATP + L-rhamnulose = ADP + L-rhamnulose 1-phosphate
   note: natural substrates
   ids: KEGG R03014; SABIO-RK 2864; BRENDA BR47784
- ribose-5-phosphate isomerase (EC 5.3.1.6) [Homo sapiens RPIA; Mus musculus Rpia; Saccharomyces cerevisiae S288C RKI1; Escherichia coli K-12 rpiA, rpiB; Arabidopsis thaliana RPI1, RPI2, RPI3, RPI4]: D-allose 6-phosphate = D-allulose 6-phosphate
   note: allose-6-phosphate isomerase; natural substrates
   ids: KEGG R09030; BRENDA BS409128
-  (EC 1.1.1): Sorbitol 6-phosphate + NADP+ <=> Sorbose 1-phosphate + NADPH + H+
   note: natural substrates
   ids: KEGG R03234; MetaCyc R262-RXN
- sorbitol-6-phosphate 2-dehydrogenase (EC 1.1.1.140) [Escherichia coli K-12 srlD]: Sorbitol 6-phosphate + NAD+ <=> beta-D-Fructose 6-phosphate + NADH + H+
   note: natural substrates
   ids: KEGG R05607
- L-rhamnose 1-dehydrogenase (EC 1.1.1.173); L-rhamnose 1-dehydrogenase [NAD(P)+] (EC 1.1.1.378): L-rhamnofuranose + NAD+ = L-rhamno-1,4-lactone + NADH + H+
   note: natural substrates
   ids: KEGG R03942; MetaCyc L-RHAMNOSE-1-DEHYDROGENASE-RXN,RXN-12158_WOP; BRENDA BR33656
- 1-phosphofructokinase (EC 2.7.1.56) [Escherichia coli K-12 fruK; Bacillus subtilis subsp. subtilis str. 168 fruK]; 6-phosphofructokinase (EC 2.7.1.11) [Homo sapiens PFKL, PFKM, PFKP; Mus musculus Pfkl, Pfkm, Pfkp; Saccharomyces cerevisiae S288C PFK1, PFK2; Escherichia coli K-12 pfkA, pfkB; Arabidopsis thaliana PFK1, PFK2, PFK3, PFK4, PFK5, PFK6, PFK7; Bacillus subtilis subsp. subtilis str. 168 pfkA]: ATP + D-fructose 1-phosphate = ADP + D-fructose 1,6-bisphosphate
   note: natural substrates
   ids: KEGG R02071; MetaCyc 1PFRUCTPHOSN-RXN; BRENDA BR47787
- fructose-bisphosphate aldolase (EC 4.1.2.13) [Homo sapiens ALDOA, ALDOB, ALDOC; Mus musculus Aldoa, Aldob, Aldoc; Saccharomyces cerevisiae S288C FBA1; Escherichia coli K-12 fbaB, fbaA; Arabidopsis thaliana FBA4, FBA5, FBA6, FBA7, FBA8, FBA1, FBA2, FBA3; Bacillus subtilis subsp. subtilis str. 168 fbaA]: D-Fructose 1-phosphate = Glycerone phosphate + D-glyceraldehyde
   note: natural substrates
   ids: KEGG R02568; MetaCyc RXN-8631; SABIO-RK 274; BRENDA BS1653
- acid phosphatase (EC 3.1.3.2) [Homo sapiens ACP7, ACP5, ACP1, ACP2, ACP3; Mus musculus Acp7, Acp5, Acp1, Acp2, Acp3; Saccharomyces cerevisiae S288C PHO3, PHO5, PHO11, PHO12, DIA3, LTP1; Escherichia coli K-12 aphA; Arabidopsis thaliana PAP10, PAP11, PAP12, PAP13, PAP15, PAP17, PAP18, PAP19, PAP20, PAP21, PAP22, PAP23]; mannitol-1-phosphatase (EC 3.1.3.22) [Escherichia coli K-12 hxpA, hxpB]; sugar-phosphatase (EC 3.1.3.23) [Escherichia coli K-12 hxpA, hxpB, ybiV, yidA, yigL; Bacillus subtilis subsp. subtilis str. 168 araL]; inositol-phosphate phosphatase (EC 3.1.3.25) [Homo sapiens IMPA1, IMPA2; Mus musculus Impa1, Impa2; Saccharomyces cerevisiae S288C INM1, INM2; Escherichia coli K-12 suhB; Arabidopsis thaliana HISN7, IMPL1, VTC4; Bacillus subtilis subsp. subtilis str. 168 suhB]; sugar-terminal-phosphatase (EC 3.1.3.58): D-mannitol 1-phosphate + H2O = D-mannitol + phosphate
   note: natural substrates
   ids: KEGG R02167; MetaCyc MANNITOL-1-PHOSPHATASE-RXN; SABIO-RK 581,9945; BRENDA BR11736
- mannitol-1-phosphate 5-dehydrogenase (EC 1.1.1.17) [Escherichia coli K-12 mtlD; Bacillus subtilis subsp. subtilis str. 168 mtlD]: D-mannitol 1-phosphate + NAD+ = D-fructose 6-phosphate + NADH + H+
   note: natural substrates
   ids: KEGG R00758,R02703; MetaCyc MANNPDEHYDROG-RXN; SABIO-RK 1115; BRENDA BR36702
- L-fuculose-phosphate aldolase (EC 4.1.2.17) [Escherichia coli K-12 fucA]: L-Fuculose 1-phosphate = glycerone phosphate + (S)-lactaldehyde
   note: natural substrates
   ids: KEGG R02262; MetaCyc FUCPALDOL-RXN; SABIO-RK 2229; BRENDA BR348
- diphosphate-fructose-6-phosphate 1-phosphotransferase (EC 2.7.1.90) [Arabidopsis thaliana PFP-BETA1, PFP-BETA2]: diphosphate + D-fructose 6-phosphate = phosphate + D-fructose 1,6-bisphosphate
   note: natural substrates
   ids: KEGG R00764,R02073; MetaCyc 2.7.1.90-RXN; SABIO-RK 1119,14403,32; BRENDA BR47815
- mannuronan 5-epimerase (EC 5.1.3.37): (beta-D-Mannuronate)n <=> (Alginate)n
   note: natural substrates
   ids: KEGG R08693; MetaCyc RXN-9839
- 2-keto-3-deoxy-L-rhamnonate aldolase (EC 4.1.2.53) [Escherichia coli K-12 rhmA]: 2-dehydro-3-deoxy-L-rhamnonate = pyruvate + (S)-lactaldehyde
   note: natural substrates
   ids: KEGG R02261; MetaCyc RXN0-5433; BRENDA BR50712
- rhamnulose-1-phosphate aldolase (EC 4.1.2.19) [Escherichia coli K-12 rhaD]: L-Rhamnulose 1-phosphate = glycerone phosphate + (S)-lactaldehyde
   note: natural substrates
   ids: KEGG R02263; MetaCyc RHAMNULPALDOL-RXN; SABIO-RK 2230; BRENDA BR350
-  (EC 5.1.3): D-Allulose 6-phosphate <=> beta-D-Fructose 6-phosphate
   note: natural substrates
   ids: KEGG R09031; MetaCyc RXN0-304
- 6-phosphofructo-2-kinase (EC 2.7.1.105) [Homo sapiens PFKFB1, PFKFB2, PFKFB3, PFKFB4; Mus musculus Pfkfb1, Pfkfb2, Pfkfb4; Saccharomyces cerevisiae S288C PFK26, PFK27, YLR345W; Arabidopsis thaliana FKFBP]: ATP + beta-D-fructose 6-phosphate = ADP + beta-D-fructose 2,6-bisphosphate
   note: natural substrates
   ids: KEGG R02732; MetaCyc 6-PHOSPHOFRUCTO-2-KINASE-RXN; SABIO-RK 6735; BRENDA BR47719,BS388007
- fructose-bisphosphatase (EC 3.1.3.11) [Homo sapiens FBP1, FBP2; Mus musculus Fbp1, Fbp2; Saccharomyces cerevisiae S288C FBP1; Escherichia coli K-12 fbp, yggF, glpX; Arabidopsis thaliana CFBP1, CYFBP; Bacillus subtilis subsp. subtilis str. 168 fbp, glpX]; N-acylneuraminate-9-phosphatase (EC 3.1.3.29) [Homo sapiens NANP; Mus musculus Nanp]; sedoheptulose-bisphosphatase (EC 3.1.3.37) [Saccharomyces cerevisiae S288C SHB17; Arabidopsis thaliana At3g55800]; 3'(2'),5'-bisphosphate nucleotidase (EC 3.1.3.7) [Homo sapiens BPNT1, BPNT2; Mus musculus Bpnt1, Bpnt2; Saccharomyces cerevisiae S288C MET22; Escherichia coli K-12 cysQ; Arabidopsis thaliana SAL1, SAL2, SAL3, SAL4, AHL, At4g05090; Bacillus subtilis subsp. subtilis str. 168 nrnA]: D-fructose 1,6-bisphosphate + H2O = D-fructose 6-phosphate + phosphate
   note: natural substrates
   ids: KEGG R00762,R04780; MetaCyc F16BDEPHOS-RXN; SABIO-RK 10378,1117; BRENDA BR19198
- fructose-bisphosphate aldolase (EC 4.1.2.13) [Homo sapiens ALDOA, ALDOB, ALDOC; Mus musculus Aldoa, Aldob, Aldoc; Saccharomyces cerevisiae S288C FBA1; Escherichia coli K-12 fbaB, fbaA; Arabidopsis thaliana FBA4, FBA5, FBA6, FBA7, FBA8, FBA1, FBA2, FBA3; Bacillus subtilis subsp. subtilis str. 168 fbaA]; tagatose-bisphosphate aldolase (EC 4.1.2.40) [Escherichia coli K-12 gatY, kbaY]: D-fructose 1,6-bisphosphate = glycerone phosphate + D-glyceraldehyde 3-phosphate
   note: natural substrates
   ids: KEGG R01068,R01070; MetaCyc F16ALDOLASE-RXN; SABIO-RK 1338,3; BRENDA BR344,BS398846
- triokinase (EC 2.7.1.28) [Homo sapiens TKFC; Mus musculus Tkfc; Saccharomyces cerevisiae S288C DAK1, DAK2]; glycerone kinase (EC 2.7.1.29) [Homo sapiens TKFC; Mus musculus Tkfc; Saccharomyces cerevisiae S288C DAK1, DAK2]: ATP + D-glyceraldehyde = ADP + D-glyceraldehyde 3-phosphate
   note: natural substrates
   ids: KEGG R01059; MetaCyc TRIOKINASE-RXN; SABIO-RK 15484,579; BRENDA BR47767,BS357427,BS357436
- mannitol 2-dehydrogenase (NADP+) (EC 1.1.1.138); L-iditol 2-dehydrogenase (EC 1.1.1.14) [Homo sapiens SORD; Mus musculus Sord; Bacillus subtilis subsp. subtilis str. 168 gutB]; aldose reductase (EC 1.1.1.21) [Homo sapiens AKR1B1; Mus musculus Akr1b7, Akr1b8, Akr1b1; Saccharomyces cerevisiae S288C GRE3]; D-arabinitol dehydrogenase (NADP+) (EC 1.1.1.287); sorbose reductase (EC 1.1.1.289); mannitol 2-dehydrogenase (EC 1.1.1.67) [Saccharomyces cerevisiae S288C DSF1, MAN2]: D-mannitol + NADP+ = D-fructose + NADPH + H+
   note: natural substrates
   ids: KEGG R00870; SABIO-RK 1201,6524; BRENDA BR29204
- D-arabinitol 4-dehydrogenase (EC 1.1.1.11); mannitol 2-dehydrogenase (NADP+) (EC 1.1.1.138); L-iditol 2-dehydrogenase (EC 1.1.1.14) [Homo sapiens SORD; Mus musculus Sord; Bacillus subtilis subsp. subtilis str. 168 gutB]; mannitol 2-dehydrogenase (EC 1.1.1.67) [Saccharomyces cerevisiae S288C DSF1, MAN2]: D-mannitol + NAD+ = D-fructose + NADH + H+
   note: natural substrates
   ids: KEGG R00868; SABIO-RK 1200; BRENDA BR29330
- guluronate-specific alginate lyase (EC 4.2.2.11); mannuronate-specific alginate lyase (EC 4.2.2.3): (Alginate)n <=> Oligouronide with 4-deoxy-alpha-L-erythro-hex-4-enopyranuronosyl group
   note: natural substrates, polymer
   ids: KEGG R03706
- inositol-phosphate phosphatase (EC 3.1.3.25) [Homo sapiens IMPA1, IMPA2; Mus musculus Impa1, Impa2; Saccharomyces cerevisiae S288C INM1, INM2; Escherichia coli K-12 suhB; Arabidopsis thaliana HISN7, IMPL1, VTC4; Bacillus subtilis subsp. subtilis str. 168 suhB]; fructose-2,6-bisphosphate 2-phosphatase (EC 3.1.3.46) [Homo sapiens PFKFB1, PFKFB2, PFKFB3, PFKFB4, TIGAR; Mus musculus Pfkfb1, Pfkfb2, Pfkfb4, Tigar; Saccharomyces cerevisiae S288C FBP26, YLR345W; Arabidopsis thaliana FKFBP]: beta-D-fructose 2,6-bisphosphate + H2O = D-fructose 6-phosphate + phosphate
   note: natural substrates
   ids: KEGG R00763,R02731; MetaCyc 3.1.3.46-RXN; SABIO-RK 1118,27,6734; BRENDA BR11746,BS364538
- fructose-2,6-bisphosphate 6-phosphatase (EC 3.1.3.54) [Saccharomyces cerevisiae S288C PHO8]: beta-D-fructose 2,6-bisphosphate + H2O = beta-D-fructofuranose 2-phosphate + phosphate
   note: natural substrates
   ids: KEGG R02730; MetaCyc 3.1.3.54-RXN; BRENDA BR47934,BS358872
- triose-phosphate isomerase (EC 5.3.1.1) [Homo sapiens TPI1; Mus musculus Tpi1; Saccharomyces cerevisiae S288C TPI1; Escherichia coli K-12 tpiA; Arabidopsis thaliana TIM, CTIMC; Bacillus subtilis subsp. subtilis str. 168 tpiA]: D-Glyceraldehyde 3-phosphate = glycerone phosphate
   note: natural substrates
   ids: KEGG R01015; MetaCyc TRIOSEPISOMERIZATION-RXN; SABIO-RK 4; BRENDA BR219
- hexokinase (EC 2.7.1.1) [Homo sapiens HKDC1, HK1, HK2, HK3, GCK; Mus musculus Hkdc1, Hk1, Hk2, Hk3, Gck; Saccharomyces cerevisiae S288C HXK1, HXK2; Arabidopsis thaliana HXK1, HXK2, HXK3, At3g20040, At1g47840, At4g37840]; glucokinase (EC 2.7.1.2) [Saccharomyces cerevisiae S288C EMI2, GLK1; Escherichia coli K-12 glk; Bacillus subtilis subsp. subtilis str. 168 glcK]; fructokinase (EC 2.7.1.4) [Escherichia coli K-12 mak; Arabidopsis thaliana At2g31390, At1g06030, At1g06020, At3g59480, At4g10260, At1g66430, At5g51830, At1g50390; Bacillus subtilis subsp. subtilis str. 168 gmuE]; allose kinase (EC 2.7.1.55) [Escherichia coli K-12 alsK]; N-acylmannosamine kinase (EC 2.7.1.60) [Homo sapiens GNE, NAGK; Mus musculus Gne, Nagk; Escherichia coli K-12 nanK]; mannokinase (EC 2.7.1.7): ATP + D-mannose = ADP + D-mannose 6-phosphate
   note: natural substrates
   ids: KEGG R01326; MetaCyc MANNKIN-RXN; SABIO-RK 575; BRENDA BR47797
- D-lyxose ketol-isomerase (EC 5.3.1.15) [Bacillus subtilis subsp. subtilis str. 168 ydaE]; xylose isomerase (EC 5.3.1.5) [Escherichia coli K-12 xylA; Arabidopsis thaliana XYLA; Bacillus subtilis subsp. subtilis str. 168 xylA]; mannose isomerase (EC 5.3.1.7); L-ribulose isomerase (EC 5.3.1.B3): D-Mannose = D-fructose
   note: natural substrates
   ids: KEGG R00877; SABIO-RK 585; BRENDA BR238
- mannan exo-1,2-1,6-alpha-mannosidase (EC 3.2.1.137); mannan 1,2-(1,3)-alpha-mannosidase (EC 3.2.1.77): Mannan + H2O <=> D-Mannose + Mannan
   note: general reaction (see R06150, R06151 and R06149); natural substrates
   ids: KEGG R05816
Gene names in square brackets are Swiss-Prot proteins with that EC number.